Cadmium (part 18 of 30)
Mus musculus, Comparative Toxicogenomics Database, MeSH D002104

- [Cadmium Chloride results in increased abundance of Cadmium] which results in increased expression of PM20D1 mRNA (PMID 37236586)
- [Cadmium Chloride results in increased abundance of Cadmium] which results in increased expression of PMAIP1 mRNA (PMID 31614173)
- [Cadmium Chloride results in increased abundance of Cadmium] which results in increased expression of PML mRNA (PMID 37236586)
- [Cadmium Chloride results in increased abundance of Cadmium] which results in increased expression of PMM2 mRNA (PMID 37325564)
- [Cadmium Chloride results in increased abundance of Cadmium] which results in increased expression of PMPCB mRNA (PMID 37236586)
- [Cadmium Chloride results in increased abundance of Cadmium] which results in decreased expression of PNISR mRNA (PMID 37236586)
- [Cadmium Chloride results in increased abundance of Cadmium] which results in decreased expression of PNKD mRNA (PMID 37236586)
- [Cadmium Chloride results in increased abundance of Cadmium] which results in decreased expression of PNLIP mRNA (PMID 37236586)
- [Cadmium Chloride results in increased abundance of Cadmium] which results in decreased expression of PNLIPRP1 mRNA (PMID 37236586)
- [Cadmium Chloride results in increased abundance of Cadmium] which results in increased expression of PNN mRNA (PMID 37236586)
- [Cadmium Chloride results in increased abundance of Cadmium] which results in decreased expression of PNP mRNA (PMID 37236586)
- [Cadmium Chloride results in increased abundance of Cadmium] which results in increased expression of PNPLA2 mRNA (PMID 38382403)
- [Cadmium Chloride results in increased abundance of Cadmium] which results in decreased expression of PNRC1 mRNA (PMID 37236586, 37325564)
- [Cadmium Chloride results in increased abundance of Cadmium] which results in decreased expression of POC5 mRNA (PMID 37236586)
- [Cadmium Chloride results in increased abundance of Cadmium] which results in decreased expression of PODN mRNA (PMID 28111341)
- [Cadmium Chloride results in increased abundance of Cadmium] which results in decreased expression of POGLUT1 mRNA (PMID 28111341)
- [Cadmium Chloride results in increased abundance of Cadmium] which results in increased expression of POGLUT3 mRNA (PMID 37236586)
- [Cadmium Chloride results in increased abundance of Cadmium] which results in increased expression of POLD1 mRNA (PMID 37236586)
- [Cadmium Chloride results in increased abundance of Cadmium] which results in increased expression of POLE2 mRNA (PMID 37236586)
- [Cadmium Chloride results in increased abundance of Cadmium] which results in decreased expression of POLE4 mRNA (PMID 37236586)
- [Cadmium Chloride results in increased abundance of Cadmium] which results in decreased expression of POLG mRNA (PMID 37325564)
- [Cadmium Chloride results in increased abundance of Cadmium] which results in increased expression of POLI mRNA (PMID 37236586)
- [Cadmium Chloride results in increased abundance of Cadmium] which results in decreased expression of POLR1F mRNA (PMID 37236586)
- [Cadmium Chloride results in increased abundance of Cadmium] which results in decreased expression of POLR1G mRNA (PMID 28111341)
- [Cadmium Chloride results in increased abundance of Cadmium] which results in decreased expression of POLR2A mRNA (PMID 37236586)
- [Cadmium Chloride results in increased abundance of Cadmium] which results in decreased expression of POLR2I mRNA (PMID 37236586)
- [Cadmium Chloride results in increased abundance of Cadmium] which results in decreased expression of POLR2M mRNA (PMID 37236586)
- [Cadmium Chloride results in increased abundance of Cadmium] which results in decreased expression of POLR3F mRNA (PMID 37236586)
- [Cadmium Chloride results in increased abundance of Cadmium] which results in decreased expression of POM121 mRNA (PMID 37236586)
- [Cadmium Chloride results in increased abundance of Cadmium] which results in increased expression of POMP mRNA (PMID 37236586)
- [Cadmium Chloride results in increased abundance of Cadmium] which results in increased expression of POP5 mRNA (PMID 37236586)
- [Cadmium Chloride results in increased abundance of Cadmium] which results in increased expression of PORCN mRNA (PMID 37325564)
- POU1F1 gene mutant form results in decreased susceptibility to Cadmium (PMID 15701676, 16713617)
- [Cadmium Chloride results in increased abundance of Cadmium] which results in increased expression of POU3F3 mRNA (PMID 28111341)
- [Cadmium Chloride results in increased abundance of Cadmium] which results in increased expression of PP2D1 mRNA (PMID 28111341)
- [Cadmium Chloride results in increased abundance of Cadmium] which results in decreased expression of PPA2 mRNA (PMID 37236586)
- [Cadmium Chloride results in increased abundance of Cadmium] which results in increased expression of PPARA mRNA (PMID 33259630, 38382403)
- pirinixic acid affects the reaction [PPARA protein affects the susceptibility to Cadmium] (PMID 15375163)
- [Cadmium Chloride results in increased abundance of Cadmium] which results in increased expression of PPARG mRNA (PMID 36200916, 38382403)
- [Cadmium Chloride results in increased abundance of Cadmium] which results in decreased expression of PPARGC1A mRNA (PMID 37236586)
- Resveratrol inhibits the reaction [Cadmium results in decreased expression of PPARGC1A protein] (PMID 28286268)
- SIRT3 protein affects the reaction [Resveratrol inhibits the reaction [Cadmium results in decreased expression of PPARGC1A protein]] (PMID 28286268)
- [Cadmium Chloride results in increased abundance of Cadmium] which results in increased expression of PPARGC1B mRNA (PMID 37236586)
- [Cadmium Chloride results in increased abundance of Cadmium] which affects the expression of PPAT mRNA (PMID 37236586)
- [Cadmium Chloride results in increased abundance of Cadmium] which results in decreased expression of PPCDC mRNA (PMID 37236586)
- [Cadmium Chloride results in increased abundance of Cadmium] which results in increased expression of PPDPF mRNA (PMID 37236586)
- [Cadmium Chloride results in increased abundance of Cadmium] which results in decreased expression of PPFIA1 mRNA (PMID 37236586)
- [Cadmium Chloride results in increased abundance of Cadmium] which results in decreased expression of PPHLN1 mRNA (PMID 37236586)
- [Cadmium Chloride results in increased abundance of Cadmium] which results in decreased expression of PPID mRNA (PMID 37236586, 37325564)
- [Cadmium Chloride results in increased abundance of Cadmium] which results in increased expression of PPIF mRNA (PMID 37236586)
- [Cadmium Chloride results in increased abundance of Cadmium] which results in increased expression of PPIG mRNA (PMID 37236586)
- [Cadmium Chloride results in increased abundance of Cadmium] which results in decreased expression of PPIL2 mRNA (PMID 28111341)
- [Cadmium Chloride results in increased abundance of Cadmium] which results in increased expression of PPIL2 mRNA (PMID 37236586)
- [Cadmium Chloride results in increased abundance of Cadmium] which results in decreased expression of PPIL3 mRNA (PMID 37236586)
- [Cadmium Chloride results in increased abundance of Cadmium] which results in decreased expression of PPIP5K1 mRNA (PMID 37236586)
- [Cadmium Chloride results in increased abundance of Cadmium] which results in decreased expression of PPIP5K2 mRNA (PMID 37236586)
- [Cadmium Chloride results in increased abundance of Cadmium] which results in decreased expression of PPM1B mRNA (PMID 37236586)
- [Cadmium Chloride results in increased abundance of Cadmium] which results in increased expression of PPM1E mRNA (PMID 37236586, 37325564)
- [Cadmium Chloride results in increased abundance of Cadmium] which results in decreased expression of PPP1CC mRNA (PMID 37236586)
- [Cadmium Chloride results in increased abundance of Cadmium] which results in decreased expression of PPP1R10 mRNA (PMID 37236586)
- [Cadmium Chloride results in increased abundance of Cadmium] which results in decreased expression of PPP1R12A mRNA (PMID 37236586)
- [Cadmium Chloride results in increased abundance of Cadmium] which results in decreased expression of PPP1R12C mRNA (PMID 28111341)
- [Cadmium Chloride results in increased abundance of Cadmium] which results in increased expression of PPP1R13L mRNA (PMID 37236586)
- [Cadmium Chloride results in increased abundance of Cadmium] which results in increased expression of PPP1R18 mRNA (PMID 37236586)
- [Tetradecanoylphorbol Acetate co-treated with [Cadmium Chloride results in increased abundance of Cadmium]] affects the expression of PPP1R1B mRNA (PMID 31904401)
- [Cadmium Chloride results in increased abundance of Cadmium] which results in decreased expression of PPP1R2 mRNA (PMID 37236586)
- [Cadmium Chloride results in increased abundance of Cadmium] which results in increased expression of PPP1R35 mRNA (PMID 37236586)
- [Cadmium Chloride results in increased abundance of Cadmium] which results in decreased expression of PPP1R3B mRNA (PMID 37236586)
- [Cadmium Chloride results in increased abundance of Cadmium] which results in decreased expression of PPP2CA mRNA (PMID 37236586)
- [Cadmium Chloride results in increased abundance of Cadmium] which results in decreased expression of PPP2CB mRNA (PMID 37236586)
- [Cadmium Chloride results in increased abundance of Cadmium] which results in decreased expression of PPP2R1B mRNA (PMID 37236586)
- [Cadmium Chloride results in increased abundance of Cadmium] which results in increased expression of PPP2R2C mRNA (PMID 37325564)
- [Cadmium Chloride results in increased abundance of Cadmium] which results in decreased expression of PPP2R3A mRNA (PMID 37236586)
- [Cadmium Chloride results in increased abundance of Cadmium] which results in increased expression of PPP2R3D mRNA (PMID 28111341)
- [Cadmium Chloride results in increased abundance of Cadmium] which results in decreased expression of PPP2R5E mRNA (PMID 37236586)
- [Cadmium Chloride results in increased abundance of Cadmium] which results in increased expression of PPP3CC mRNA (PMID 28111341)
- [Cadmium Chloride results in increased abundance of Cadmium] which results in decreased expression of PPP4R3A mRNA (PMID 37236586)
- [Cadmium Chloride results in increased abundance of Cadmium] which results in decreased expression of PPP4R4 mRNA (PMID 37236586)
- [Cadmium Chloride results in increased abundance of Cadmium] which results in decreased expression of PPP5C mRNA (PMID 37236586)
- [Cadmium Chloride results in increased abundance of Cadmium] which results in decreased expression of PPP6C mRNA (PMID 37236586)
- [Cadmium Chloride results in increased abundance of Cadmium] which results in increased expression of PPP6R2 mRNA (PMID 37325564)
- [Cadmium Chloride results in increased abundance of Cadmium] which results in increased expression of PPP6R3 mRNA (PMID 37236586)
- [Cadmium Chloride results in increased abundance of Cadmium] which results in decreased expression of PPT2 mRNA (PMID 37236586)
- [Cadmium Chloride results in increased abundance of Cadmium] which results in decreased expression of PPTC7 mRNA (PMID 28111341)
- [Cadmium Chloride results in increased abundance of Cadmium] which results in increased expression of PPTC7 mRNA (PMID 37236586)
- [Cadmium Chloride results in increased abundance of Cadmium] which results in decreased expression of PQBP1 mRNA (PMID 37236586)
- [Cadmium Chloride results in increased abundance of Cadmium] which results in increased expression of PQLC3 mRNA (PMID 37325564)
- [Cadmium Chloride results in increased abundance of Cadmium] which results in decreased expression of PRAMEL12 mRNA (PMID 37236586)
- [Cadmium Chloride results in increased abundance of Cadmium] which results in decreased expression of PRC1 mRNA (PMID 28111341)
- [Cadmium Chloride results in increased abundance of Cadmium] which results in decreased expression of PRDM2 mRNA (PMID 37236586)
- [Cadmium Chloride results in increased abundance of Cadmium] which affects the expression of PRDX2 mRNA (PMID 28111341)
- [Cadmium Chloride results in increased abundance of Cadmium] which results in increased expression of PRDX3 mRNA (PMID 37325564)
- [Cadmium Chloride results in increased abundance of Cadmium] which results in increased expression of PRDX4 mRNA (PMID 37236586)
- [Cadmium Chloride results in increased abundance of Cadmium] which results in increased oxidation of PRDX5 protein (PMID 30529385)
- [Cadmium Chloride results in increased abundance of Cadmium] which results in increased expression of PRDX6 mRNA (PMID 33387572, 36114956)
- [Cadmium Chloride results in increased abundance of Cadmium] which results in decreased expression of PREB mRNA (PMID 37236586)
- [Cadmium Chloride results in increased abundance of Cadmium] which results in increased expression of PREB mRNA (PMID 28111341)
- [Cadmium Chloride results in increased abundance of Cadmium] which results in increased expression of PRELID1 mRNA (PMID 37236586)
- [Tetradecanoylphorbol Acetate co-treated with [Cadmium Chloride results in increased abundance of Cadmium]] affects the expression of PRICKLE1 mRNA (PMID 31904401)
- [Cadmium Chloride results in increased abundance of Cadmium] which results in increased expression of PRKAG2 mRNA (PMID 37236586)
- [Cadmium Chloride results in increased abundance of Cadmium] which results in decreased expression of PRKAG3 mRNA (PMID 37236586)
- [Cadmium Chloride results in increased abundance of Cadmium] which results in decreased expression of PRKAR1A mRNA (PMID 37236586)
- [Cadmium Chloride results in increased abundance of Cadmium] which results in increased expression of PRKCB mRNA (PMID 37325564)
- [Cadmium Chloride results in increased abundance of Cadmium] which affects the expression of PRKCD mRNA (PMID 28111341)
- [Cadmium Chloride results in increased abundance of Cadmium] which results in increased expression of PRKCE mRNA (PMID 33259630)
- [Cadmium Chloride results in increased abundance of Cadmium] which results in decreased expression of PRKCI mRNA (PMID 37236586)
- [Cadmium Chloride results in increased abundance of Cadmium] which results in increased expression of PRKG2 mRNA (PMID 38382403)
- 3-(2,4-dichloro-5-methoxyphenyl)-2-sulfanyl-4(3H)-quinazolinone inhibits the reaction [[Cadmium Chloride results in increased abundance of Cadmium] which results in increased expression of PRKN protein] (PMID 34952138)
- Acetylcarnitine inhibits the reaction [Cadmium results in increased expression of PRKN] (PMID 25464205)
- Acetylcysteine inhibits the reaction [Cadmium results in increased expression of PRKN] (PMID 25464205)
- [Cadmium Chloride results in increased abundance of Cadmium] which results in increased expression of PRKN mRNA (PMID 37236586)
- [Cadmium Chloride results in increased abundance of Cadmium] which results in increased expression of PRKN protein (PMID 34952138)
- Cyclosporine inhibits the reaction [Cadmium results in increased expression of PRKN] (PMID 25464205)
- [Cadmium Chloride results in increased abundance of Cadmium] which results in decreased expression of PRKX mRNA (PMID 37236586)
- [Cadmium Chloride results in increased abundance of Cadmium] which results in increased expression of PRL2B1 mRNA (PMID 37325564)
- [Cadmium Chloride results in increased abundance of Cadmium] which results in increased expression of PRL2C1 mRNA (PMID 37325564)
- [Cadmium Chloride results in increased abundance of Cadmium] which results in decreased expression of PRL3A1 mRNA (PMID 37325564)
- [Cadmium Chloride results in increased abundance of Cadmium] which results in increased expression of PRL3C1 mRNA (PMID 37325564)
- [Cadmium Chloride results in increased abundance of Cadmium] which results in decreased expression of PRL3D1 mRNA (PMID 37325564)
- [Cadmium Chloride results in increased abundance of Cadmium] which results in decreased expression of PRL3D2 mRNA (PMID 37325564)
- [Cadmium Chloride results in increased abundance of Cadmium] which results in decreased expression of PRL3D3 mRNA (PMID 37325564)
- [Cadmium Chloride results in increased abundance of Cadmium] which results in increased expression of PRL8A8 mRNA (PMID 37325564)
- [Cadmium Chloride results in increased abundance of Cadmium] which results in increased expression of PRL8A9 mRNA (PMID 37325564)
- [Cadmium Chloride results in increased abundance of Cadmium] which results in decreased expression of PRMT6 mRNA (PMID 37236586)
- [Cadmium Chloride results in increased abundance of Cadmium] which results in decreased expression of PRNP mRNA (PMID 37236586)
- [Cadmium Chloride results in increased abundance of Cadmium] which results in decreased expression of PROB1 mRNA (PMID 37236586)
- [Cadmium Chloride results in increased abundance of Cadmium] which results in increased expression of PRODH2 mRNA (PMID 37236586)
- [Cadmium Chloride results in increased abundance of Cadmium] which results in increased expression of PROK1 mRNA (PMID 37236586)
- [Cadmium Chloride results in increased abundance of Cadmium] which results in increased expression of PROM1 mRNA (PMID 37325564)
- PROP1 gene mutant form results in decreased susceptibility to Cadmium (PMID 15701676, 16713617)
- [Cadmium Chloride results in increased abundance of Cadmium] which results in decreased expression of PROS1 mRNA (PMID 37236586)
- [Cadmium Chloride results in increased abundance of Cadmium] which results in increased expression of PROSER3 mRNA (PMID 37236586)
- [Cadmium Chloride results in increased abundance of Cadmium] which results in decreased expression of PROX1 mRNA (PMID 37236586)
- [Cadmium Chloride results in increased abundance of Cadmium] which results in increased expression of PROX2 mRNA (PMID 37236586)
- [Cadmium Chloride results in increased abundance of Cadmium] which results in increased expression of PROZ mRNA (PMID 37236586)
- [Cadmium Chloride results in increased abundance of Cadmium] which results in increased expression of PRPF3 mRNA (PMID 37236586)
- [Cadmium Chloride results in increased abundance of Cadmium] which affects the expression of PRPF31 mRNA (PMID 28111341)
- [Cadmium Chloride results in increased abundance of Cadmium] which results in decreased expression of PRPF38B mRNA (PMID 37236586)
- [Cadmium Chloride results in increased abundance of Cadmium] which results in decreased expression of PRPF39 mRNA (PMID 37236586)
- [Cadmium Chloride results in increased abundance of Cadmium] which results in increased expression of PRPF40A mRNA (PMID 37325564)
- [Cadmium Chloride results in increased abundance of Cadmium] which results in increased expression of PRPS2 mRNA (PMID 37325564)
- [Cadmium Chloride results in increased abundance of Cadmium] which results in increased expression of PRR27 mRNA (PMID 28111341)
- [Cadmium Chloride results in increased abundance of Cadmium] which affects the expression of PRR3 mRNA (PMID 28111341)
- [Cadmium Chloride results in increased abundance of Cadmium] which results in increased expression of PRRC2B mRNA (PMID 37236586)
- [Cadmium Chloride results in increased abundance of Cadmium] which results in decreased expression of PRRC2C mRNA (PMID 37236586)
- [Cadmium Chloride results in increased abundance of Cadmium] which results in increased expression of PRRG4 mRNA (PMID 37236586)
- [Cadmium Chloride results in increased abundance of Cadmium] which results in decreased expression of PRSS2 mRNA (PMID 37236586)
- [Cadmium Chloride results in increased abundance of Cadmium] which results in decreased expression of PRSS3B mRNA (PMID 37236586)
- [Cadmium Chloride results in increased abundance of Cadmium] which affects the expression of PRX mRNA (PMID 28111341)
- [Cadmium Chloride results in increased abundance of Cadmium] which results in increased expression of PRXL2A mRNA (PMID 37325564)
- [Tetradecanoylphorbol Acetate co-treated with [Cadmium Chloride results in increased abundance of Cadmium]] affects the expression of PRXL2B mRNA (PMID 31904401)
- [Cadmium Chloride results in increased abundance of Cadmium] which results in decreased expression of PSAP mRNA (PMID 28111341)
- [Cadmium Chloride results in increased abundance of Cadmium] which results in increased expression of PSAP mRNA (PMID 37236586)
- [Cadmium Chloride results in increased abundance of Cadmium] which affects the expression of PSD3 mRNA (PMID 28111341)
- [Cadmium Chloride results in increased abundance of Cadmium] which results in decreased expression of PSEN2 mRNA (PMID 37236586)
- [Cadmium Chloride results in increased abundance of Cadmium] which results in increased expression of PSG22 mRNA (PMID 28111341, 37325564)
- [Cadmium Chloride results in increased abundance of Cadmium] which results in increased expression of PSG25 mRNA (PMID 37325564)
- [Cadmium Chloride results in increased abundance of Cadmium] which results in decreased expression of PSIP1 mRNA (PMID 37236586)
- [Cadmium Chloride results in increased abundance of Cadmium] which affects the expression of PSMA3 mRNA (PMID 28111341)
- [Cadmium Chloride results in increased abundance of Cadmium] which results in increased expression of PSMA5 mRNA (PMID 37236586)
- [Cadmium Chloride results in increased abundance of Cadmium] which results in increased expression of PSMB10 mRNA (PMID 37236586)
- [Cadmium Chloride results in increased abundance of Cadmium] which results in increased expression of PSMB8 mRNA (PMID 37236586)
- [Cadmium Chloride results in increased abundance of Cadmium] which results in increased expression of PSMD11 mRNA (PMID 28111341)
- [Cadmium Chloride results in increased abundance of Cadmium] which results in increased expression of PSMD13 mRNA (PMID 37236586, 37325564)
- [Cadmium Chloride results in increased abundance of Cadmium] which results in decreased expression of PSMD9 mRNA (PMID 37236586)
- [Cadmium Chloride results in increased abundance of Cadmium] which results in increased expression of PSME1 mRNA (PMID 37236586)
- [Cadmium Chloride results in increased abundance of Cadmium] which results in increased expression of PSME2 mRNA (PMID 37236586)
- [Cadmium Chloride results in increased abundance of Cadmium] which affects the expression of PSMF1 mRNA (PMID 28111341)
- [Cadmium Chloride results in increased abundance of Cadmium] which results in decreased expression of PSMF1 mRNA (PMID 37236586)
- [Cadmium Chloride results in increased abundance of Cadmium] which results in increased expression of PSMG2 mRNA (PMID 37236586)
- [Cadmium Chloride results in increased abundance of Cadmium] which results in decreased expression of PSPC1 mRNA (PMID 37236586)
- [Cadmium Chloride results in increased abundance of Cadmium] which results in decreased expression of PTAR1 mRNA (PMID 37236586)
- [Cadmium Chloride results in increased abundance of Cadmium] which results in increased expression of PTBP1 mRNA (PMID 28111341)
- [Cadmium Chloride results in increased abundance of Cadmium] which results in decreased expression of PTBP2 mRNA (PMID 37236586)
- [Cadmium Chloride results in increased abundance of Cadmium] which results in decreased expression of PTBP3 mRNA (PMID 37236586)
- [Cadmium Chloride results in increased abundance of Cadmium] which results in increased expression of PTCD1 mRNA (PMID 28111341)
- [Cadmium Chloride results in increased abundance of Cadmium] which results in decreased expression of PTCH1 mRNA (PMID 37325564)
- Acetylcysteine inhibits the reaction [Cadmium results in increased degradation of and results in decreased expression of PTEN protein] (PMID 24449419)
- benzyloxycarbonylleucyl-leucyl-leucine aldehyde inhibits the reaction [Cadmium results in increased degradation of and results in decreased expression of PTEN protein] (PMID 24449419)
- Buthionine Sulfoximine promotes the reaction [Cadmium results in increased degradation of and results in decreased expression of PTEN protein] (PMID 24449419)
- Cadmium results in increased ubiquitination of and results in increased degradation of and results in decreased expression of PTEN protein (PMID 24449419)
- [Cadmium Chloride results in increased abundance of Cadmium] which results in decreased expression of PTGER2 mRNA (PMID 37236586)
- [Cadmium Chloride results in increased abundance of Cadmium] which results in increased expression of PTGES3L mRNA (PMID 28111341)
- [Cadmium Chloride results in increased abundance of Cadmium] which results in increased expression of PTGIS mRNA (PMID 37236586)
- 2-(4-morpholinyl)-8-phenyl-4H-1-benzopyran-4-one inhibits the reaction [Cadmium results in increased expression of PTGS2 mRNA] (PMID 24449419)
- Acetylcysteine inhibits the reaction [Cadmium results in increased expression of PTGS2 mRNA] (PMID 16777358)
- Acetylcysteine inhibits the reaction [Cadmium results in increased expression of PTGS2 protein] (PMID 16777358)
- [Cadmium Chloride results in increased abundance of Cadmium] which results in increased expression of PTGS2 mRNA (PMID 28111341, 31614173)
- [Cadmium results in increased activity of PTGS2 protein] which results in increased abundance of Dinoprostone (PMID 15212812)
- [Cadmium results in increased expression of PTGS2 mRNA] which results in increased abundance of Dinoprostone (PMID 11997384)
- [Cadmium Chloride results in increased abundance of Cadmium] which results in increased expression of PTMS mRNA (PMID 37236586)
- [Cadmium Chloride results in increased abundance of Cadmium] which results in decreased expression of PTPA mRNA (PMID 37236586)
- [Cadmium Chloride results in increased abundance of Cadmium] which affects the expression of and affects the splicing of PTPN11 mRNA (PMID 33483743)
- [Cadmium Chloride results in increased abundance of Cadmium] which results in decreased methylation of PTPN11 intron (PMID 33483743)
- [Cadmium Chloride results in increased abundance of Cadmium] which results in increased expression of PTPN14 mRNA (PMID 37236586)
- [Cadmium Chloride results in increased abundance of Cadmium] which results in decreased expression of PTPN3 mRNA (PMID 37236586)
- [Cadmium Chloride results in increased abundance of Cadmium] which results in decreased expression of PTPN4 mRNA (PMID 37236586)
- [Cadmium Chloride results in increased abundance of Cadmium] which results in decreased expression of PTPN9 mRNA (PMID 37236586)
- [Cadmium Chloride results in increased abundance of Cadmium] which results in increased expression of PTPRC mRNA (PMID 37236586)
- [Cadmium Chloride results in increased abundance of Cadmium] which results in increased expression of PTPRE mRNA (PMID 37325564)
- [Cadmium Chloride results in increased abundance of Cadmium] which results in decreased expression of PTPRJ mRNA (PMID 37236586)
- [Cadmium Chloride results in increased abundance of Cadmium] which results in increased expression of PTPRN2 mRNA (PMID 37325564)
- [Cadmium Chloride results in increased abundance of Cadmium] which results in decreased expression of PTPRS mRNA (PMID 37325564)
- [Cadmium Chloride results in increased abundance of Cadmium] which results in decreased expression of PTRH2 mRNA (PMID 37236586)
- [Cadmium Chloride results in increased abundance of Cadmium] which affects the expression of PUF60 mRNA (PMID 28111341)
- [Cadmium Chloride results in increased abundance of Cadmium] which results in decreased expression of PUF60 mRNA (PMID 37236586)
- [Cadmium Chloride results in increased abundance of Cadmium] which results in decreased expression of PUM2 mRNA (PMID 37236586)
- [Cadmium Chloride results in increased abundance of Cadmium] which results in decreased expression of PURB mRNA (PMID 37236586)
- [Cadmium Chloride results in increased abundance of Cadmium] which results in decreased expression of PURG mRNA (PMID 37325564)
- [Cadmium Chloride results in increased abundance of Cadmium] which results in increased expression of PUS1 mRNA (PMID 28111341)
- [Cadmium Chloride results in increased abundance of Cadmium] which results in decreased expression of PUS3 mRNA (PMID 37236586)
- [Cadmium Chloride results in increased abundance of Cadmium] which results in decreased expression of PWWP2A mRNA (PMID 37236586)
- [Cadmium Chloride results in increased abundance of Cadmium] which results in decreased expression of PXMP4 mRNA (PMID 37236586)
- [Cadmium Chloride results in increased abundance of Cadmium] which results in decreased expression of PXYLP1 mRNA (PMID 37236586)
- [Cadmium Chloride results in increased abundance of Cadmium] which results in increased expression of PYCARD protein (PMID 35870590)
- [Cadmium Chloride results in increased abundance of Cadmium] which results in increased expression of PYCR3 mRNA (PMID 37236586)
- [Cadmium Chloride results in increased abundance of Cadmium] which results in decreased expression of PYROXD1 mRNA (PMID 37236586)
- [Cadmium Chloride results in increased abundance of Cadmium] which results in decreased expression of QKI mRNA (PMID 37236586)
- [Cadmium Chloride results in increased abundance of Cadmium] which results in increased expression of QPCT mRNA (PMID 37236586)
- [Cadmium Chloride results in increased abundance of Cadmium] which results in increased expression of QPRT mRNA (PMID 37236586)
- [Cadmium Chloride results in increased abundance of Cadmium] which results in decreased expression of QSER1 mRNA (PMID 37236586)
- [Cadmium Chloride results in increased abundance of Cadmium] which results in increased expression of QSOX2 mRNA (PMID 37325564)
- [Cadmium Chloride results in increased abundance of Cadmium] which results in decreased expression of QTRT1 mRNA (PMID 37236586)
- [Cadmium Chloride results in increased abundance of Cadmium] which results in decreased expression of R3HDM1 mRNA (PMID 37236586)
- [Cadmium Chloride results in increased abundance of Cadmium] which results in increased expression of R3HDM2 mRNA (PMID 37236586)
- [Cadmium Chloride results in increased abundance of Cadmium] which results in decreased expression of RAB11FIP1 mRNA (PMID 37236586)
- [Cadmium Chloride results in increased abundance of Cadmium] which results in decreased expression of RAB11FIP3 mRNA (PMID 28111341)
